Curated chemical-gene interactions, Comparative Toxicogenomics Database
Organism: Homo sapiens

The compound results in decreased expression of protein:
- ERBB2, MKI67 (PMID 15897583)
- BCL2 (PMID 26620693)

The compound analog results in increased expression of protein:
- BAX, TNFRSF1A (PMID 26620693)

The compound results in increased expression of protein:
- BAX, TNFRSF1A (PMID 26620693)

The compound analog results in decreased expression of protein:
- BCL2 (PMID 26620693)

The compound metabolite results in increased activity of protein:
- NR1I2 (PMID 15885729)

The compound analog results in increased cleavage of protein:
- PARP1 (PMID 26620693)

Effects on cell and tissue processes:
- the compound analog results in increased apoptotic DNA fragmentation, in Blood, Cell Line, Tumor (PMID 26620693)
- the compound analog results in decreased cell population proliferation, in Blood, Cell Line, Tumor (PMID 26620693)

Compound: Lignans (MeSH D017705)
